Mpp2 (MGI:MGI:1858257)
GO-CAM causal activity model. Organism: Mus musculus.

Annotated activities:
- Mpp2 has protein binding; input Dlg1 [PMID 12351654]